Reaction: 1,2-Diacyl-sn-glycerol(16:0/16:1(9Z)) (MNXM1091511) + CDP-ethanolamine (MNXM1103456) = Phosphatidylethanolamine(16:0/16:1(9Z)) (MNXM1093846) + CMP (MNXM1103302)
Not balanced or not checked.
Compounds:
- 1,2-Diacyl-sn-glycerol(16:0/16:1(9Z)) (MNXM1091511; biggM:12dgr1601619Z)
- CDP-ethanolamine (MNXM1103456; chebi:57876), C11H19N4O11P2, charge -1, SMILES NC1=NC(=O)N([C@@H]2O[C@H](COP(=O)([O-])OP(=O)([O-])OCC[NH3+])[C@@H](O)[C@H]2O)C=C1
- Phosphatidylethanolamine(16:0/16:1(9Z)) (MNXM1093846; biggM:pe1601619Z)
- CMP (MNXM1103302; chebi:60377), C9H12N3O8P, charge -2, SMILES NC1=NC(=O)N([C@@H]2O[C@H](COP(=O)([O-])[O-])[C@@H](O)[C@H]2O)C=C1

The same reaction in each source database:
- BiGG: CMP C9H12N3O8P + H+ + Phosphatidylethanolamine(16:0/16:1(9Z)) = CDPethanolamine C11H19N4O11P2 + 1,2-Diacyl-sn-glycerol(16:0/16:1(9Z))

Names: CDP-ethanolamine: diacylglycerol ethanolamine phosphotransferase (16:0/16:1(9Z))

Source identifiers: BiGG ETHAPT_PALM_HDE_c
MetaNetX MNXR156269
